# Phenylacetate degradation, phenylaxetate => acetyl-CoA/succinyl-CoA
KEGG module M00878
Type: Pathway module

[Reaction steps]
Step 1: Phenylacetic acid => Phenylacetyl-CoA. ATP + Phenylacetic acid + CoA <=> AMP + Diphosphate + Phenylacetyl-CoA (R02539, EC 6.2.1.30); catalysed by phenylacetate-CoA ligase (paaK, K01912). Genes: E. coli paaK.
Step 2: Phenylacetyl-CoA => 2-(1,2-Epoxy-1,2-dihydrophenyl)acetyl-CoA. Phenylacetyl-CoA + Oxygen + NADPH + H+ <=> 2-(1,2-Epoxy-1,2-dihydrophenyl)acetyl-CoA + H2O + NADP+ (R09838, EC 1.14.13.149); catalysed by ring-1,2-phenylacetyl-CoA epoxidase subunit PaaA (paaA, K02609), ring-1,2-phenylacetyl-CoA epoxidase subunit PaaB (paaB, K02610), ring-1,2-phenylacetyl-CoA epoxidase subunit PaaC (paaC, K02611), ring-1,2-phenylacetyl-CoA epoxidase subunit PaaD (paaD, K02612), ring-1,2-phenylacetyl-CoA epoxidase subunit PaaE (paaE, K02613). Genes: E. coli paaA, paaB, paaC, paaD, paaE.
Step 3: 2-(1,2-Epoxy-1,2-dihydrophenyl)acetyl-CoA => 2-Oxepin-2(3H)-ylideneacetyl-CoA. 2-(1,2-Epoxy-1,2-dihydrophenyl)acetyl-CoA <=> 2-Oxepin-2(3H)-ylideneacetyl-CoA (R09837, EC 5.3.3.18); catalysed by 2-(1,2-epoxy-1,2-dihydrophenyl)acetyl-CoA isomerase (paaG, K15866). Genes: E. coli paaG.
Step 4: 2-Oxepin-2(3H)-ylideneacetyl-CoA => 3-Oxo-5,6-dehydrosuberyl-CoA semialdehyde. 2-Oxepin-2(3H)-ylideneacetyl-CoA + H2O <=> 3-Oxo-5,6-dehydrosuberyl-CoA semialdehyde (R09836, EC 3.3.2.12); catalysed by oxepin-CoA hydrolase / 3-oxo-5,6-dehydrosuberyl-CoA semialdehyde dehydrogenase (paaZ, K02618). Genes: E. coli paaZ.
Step 5: 3-Oxo-5,6-dehydrosuberyl-CoA semialdehyde => 3-Oxo-5,6-dehydrosuberyl-CoA. 3-Oxo-5,6-dehydrosuberyl-CoA semialdehyde + NADP+ + H2O <=> 3-Oxo-5,6-dehydrosuberyl-CoA + NADPH + H+ (R09820, EC 1.2.1.91); catalysed by oxepin-CoA hydrolase / 3-oxo-5,6-dehydrosuberyl-CoA semialdehyde dehydrogenase (paaZ, K02618). Genes: E. coli paaZ.
Step 6: 3-Oxo-5,6-dehydrosuberyl-CoA => 5-Carboxy-2-pentenoyl-CoA. 3-Oxo-5,6-dehydrosuberyl-CoA + CoA <=> 5-Carboxy-2-pentenoyl-CoA + Acetyl-CoA (R09839, EC 2.3.1.223); catalysed by 3-oxo-5,6-didehydrosuberyl-CoA/3-oxoadipyl-CoA thiolase (paaJ, K02615), 2-(1,2-epoxy-1,2-dihydrophenyl)acetyl-CoA isomerase (paaG, K15866). Genes: E. coli paaJ, paaG.
Step 7: 5-Carboxy-2-pentenoyl-CoA => (3S)-3-Hydroxyadipyl-CoA. 5-Carboxy-2-pentenoyl-CoA + H2O <=> (3S)-3-Hydroxyadipyl-CoA (R06942, EC 4.2.1.17); catalysed by enoyl-CoA hydratase (paaF, echA, K01692). Genes: Arabidopsis ECHIA; E. coli paaF.
Step 8: (3S)-3-Hydroxyadipyl-CoA => 3-Oxoadipyl-CoA. (3S)-3-Hydroxyadipyl-CoA + NAD+ <=> 3-Oxoadipyl-CoA + NADH + H+ (R06941, EC 1.1.1.157, 1.1.1.35); catalysed by 3-hydroxybutyryl-CoA dehydrogenase (paaH, hbd, K00074). Genes: Arabidopsis AT3G15290; E. coli paaH.
Step 9: 3-Oxoadipyl-CoA => Succinyl-CoA. Succinyl-CoA + Acetyl-CoA <=> CoA + 3-Oxoadipyl-CoA (R00829, EC 2.3.1.16, 2.3.1.174); catalysed by 3-oxo-5,6-didehydrosuberyl-CoA/3-oxoadipyl-CoA thiolase (paaJ, K02615). Genes: E. coli paaJ.

[Required orthologs, block by block]
Step 1: phenylacetate-CoA ligase (paaK, K01912)
Step 2: complex of ring-1,2-phenylacetyl-CoA epoxidase subunit PaaA (paaA, K02609) + ring-1,2-phenylacetyl-CoA epoxidase subunit PaaB (paaB, K02610) + ring-1,2-phenylacetyl-CoA epoxidase subunit PaaC (paaC, K02611) + ring-1,2-phenylacetyl-CoA epoxidase subunit PaaD (paaD, K02612) + ring-1,2-phenylacetyl-CoA epoxidase subunit PaaE (paaE, K02613)
Step 3: 2-(1,2-epoxy-1,2-dihydrophenyl)acetyl-CoA isomerase (paaG, K15866)
Step 4: oxepin-CoA hydrolase / 3-oxo-5,6-dehydrosuberyl-CoA semialdehyde dehydrogenase (paaZ, K02618)
Step 5: 3-oxo-5,6-didehydrosuberyl-CoA/3-oxoadipyl-CoA thiolase (paaJ, K02615)
Step 6: enoyl-CoA hydratase (paaF, echA, K01692)
Step 7: 3-hydroxybutyryl-CoA dehydrogenase (paaH, hbd, K00074)

[Logical definition]
K01912 K02609+K02610+K02611+K02612+K02613 K15866 K02618 K02615 K01692 K00074

[Pathways]
  Phenylalanine metabolism (map00360)
  Metabolic pathways (map01100)
  Microbial metabolism in diverse environments (map01120)
